MNXR119587: (NADP+) L-rhamnofuranose 1-dehydrogenase

Reaction: L-rhamnono-1,4-lactone + H(+) + NADPH = L-rhamnofuranose + NADP(+)
Mass and charge balanced.
Compounds:
- L-rhamnono-1,4-lactone (MNXM1929; chebi:17937), C6H10O5, charge 0, SMILES C[C@H](O)[C@@H]1OC(=O)[C@H](O)[C@@H]1O
- H(+) (MNXM1; mnx:PROTON), H, charge 1, SMILES [H+]
- NADPH (MNXM738702; chebi:57783), C21H26N7O17P3, charge -4, SMILES NC(=O)C1=CN([C@@H]2O[C@H](COP(=O)([O-])OP(=O)([O-])OC[C@H]3O[C@@H](N4C=NC5=C4N=CN=C5N)[C@H](OP(=O)([O-])[O-])[C@@H]3O)[C@@H](O)[C@H]2O)C=CC1
- L-rhamnofuranose (MNXM3040; chebi:16935), C6H12O5, charge 0, SMILES C[C@H](O)[C@@H]1OC(O)[C@H](O)[C@@H]1O
- NADP(+) (MNXM5; chebi:58349), C21H25N7O17P3, charge -3, SMILES NC(=O)C1=CC=C[N+]([C@@H]2O[C@H](COP(=O)([O-])OP(=O)([O-])OC[C@H]3O[C@@H](N4C=NC5=C4N=CN=C5N)[C@H](OP(=O)([O-])[O-])[C@@H]3O)[C@@H](O)[C@H]2O)=C1
EC numbers: 1.1.1.-; 1.1.1.377 (L-rhamnose 1-dehydrogenase (NADP(+))); 1.1.1.378 (L-rhamnose 1-dehydrogenase [NAD(P)(+)])

The same reaction in each source database:
- MetaCyc RXN-15753: L-rhamnofuranose + NADP+ = L-rhamnono-1,4-lactone + NADPH + H+
- Rhea 42668: L-rhamnofuranose + NADP(+) = L-rhamnono-1,4-lactone + NADPH + H(+)
- ModelSEED rxn22478 ((NADP+) L-rhamnofuranose 1-dehydrogenase; RXN-12158.c): NADP + L-Rhamnofuranose = NADPH + H+ + L-Rhamno-1,4-lactone
